MNXR206713: reaction in the MetaNetX namespace

Reaction: 10,11-dihydro-12-epi-leukotriene B4 + H(+) + O2 + NADPH = 20-OH-10,11-dihydro-leukotriene B4 + NADP(+) + H2O
Mass and charge balanced.
Compounds:
- 10,11-dihydro-12-epi-leukotriene B4 (MNXM1560359; vmhM:CE4988), C20H33O4, charge -1, SMILES CCCCC/C=C\CC(O)CC/C=C/C=C\C(O)CCCC(=O)[O-]
- H(+) (MNXM1; mnx:PROTON), H, charge 1, SMILES [H+]
- O2 (MNXM735438; chebi:15379), O2, charge 0, SMILES O=O
- NADPH (MNXM738702; chebi:57783), C21H26N7O17P3, charge -4, SMILES NC(=O)C1=CN([C@@H]2O[C@H](COP(=O)([O-])OP(=O)([O-])OC[C@H]3O[C@@H](N4C=NC5=C4N=CN=C5N)[C@H](OP(=O)([O-])[O-])[C@@H]3O)[C@@H](O)[C@H]2O)C=CC1
- 20-OH-10,11-dihydro-leukotriene B4 (MNXM163164; biggM:CE4989), C20H33O5, charge -1, SMILES O=C([O-])CCC[C@H](O)/C=C\C=C\CC[C@H](O)C/C=C\CCCCCO
- NADP(+) (MNXM5; chebi:58349), C21H25N7O17P3, charge -3, SMILES NC(=O)C1=CC=C[N+]([C@@H]2O[C@H](COP(=O)([O-])OP(=O)([O-])OC[C@H]3O[C@@H](N4C=NC5=C4N=CN=C5N)[C@H](OP(=O)([O-])[O-])[C@@H]3O)[C@@H](O)[C@H]2O)=C1
- H2O (WATER; mnx:WATER), H2O, charge 0, SMILES [H]O[H]

The same reaction in each source database:
- VMH RE3434C: O2 + h + Nicotinamide adenine dinucleotide phosphate - reduced + 10,11-dihydro-12-epi-leukotriene B4 => Water + Nicotinamide adenine dinucleotide phosphate + 20-OH-10,11-dihydro-leukotriene B4
- VMH RE3434R: O2 + h + Nicotinamide adenine dinucleotide phosphate - reduced + 10,11-dihydro-12-epi-leukotriene B4 => Water + Nicotinamide adenine dinucleotide phosphate + 20-OH-10,11-dihydro-leukotriene B4
